Translation in prokaryotes – a template for apicoplast and mitochondrion

Organism: Plasmodium falciparum 3D7
Source: Malaria Parasite Metabolic Pathways (MPMP)

Category: Physiology > Common for mitochondrion and apicoplast

Roles in the map and the genes that fill them:
- 30S subunit apicoplast: PF3D7_0412100 (ribosomal protein s12, mitochondrial, mtrps12); PF3D7_0932600 (apicoplast ribosomal protein S6, putative); PF3D7_1137500 (ribosomal protein s14, apicoplast, putative); PF3D7_1460900 (ribosomal protein S10, apicoplast, putative)
- 30S subunit mitochondrial: PF3D7_0718400 (ribosomal protein S8, mitochondrial, putative); PF3D7_1310900 (ribosomal protein S15, mitochondrial, putativee); PF3D7_1447300 (mitochondrial ribosomal protein S14 precursor, putative)
- 50s ribosomal protein L14, mitochondrial, putative: PF3D7_0519100
- 50s ribosomal protein l2, putative: PF3D7_1132700
- 50S subunit apicoplast: PF3D7_0214200 (ribosomal protein l13, mitochondrial; mtRPL13); PF3D7_0810100 (ribosomal protein l33, apicoplast, putative); PF3D7_0827500 (ribosomal protein l21, apicoplast, putative); PF3D7_0907800 (ribosomal protein L35, apicoplast, putative); PF3D7_1245400 (50S ribosomal protein L3, mitochondrial, putative); PF3D7_1429100 (ribosomal protein l15, apicoplast, putative)
- 50S subunit mitochondrial: PF3D7_0503000 (50S ribosomal protein L28, apicoplast, putative); PF3D7_0522500 (50S ribosomal protein L17, apicoplast, putative); PF3D7_0524600 (50S ribosomal protein L12, apicoplast, putative); PF3D7_0605000 (50S ribosomal protein L24, putative); PF3D7_0710900 (50S ribosomal protein L1, mitochondrial, putative); PF3D7_0918200 (50S ribosomal protein L3, apicoplast, putative); PF3D7_1404400 (mitochondrial ribosomal protein L16 precursor, putative); PF3D7_1431000 (ribosomal protein L17, mitochondrial, putative)
- EF-G: PF3D7_0602400 (elongation factor G); PF3D7_1233000 (elongation factor G)
- EF-Ts: PF3D7_0305000 (elongation factor Ts)
- EF-Tu: PF3D7_0715600 (GTP-binding translation elongation factor tu family protein, putative); PF3D7_0911700 (GTP-binding protein, putative); PF3D7_0931000 (elongation factor Tu, putative); PF3D7_1330600 (elongation factor Tu, putative); PF3D7_1348300 (elongation factor Tu, putative)
- GTP-binding protein: PF3D7_0607800 (GTP-binding protein, putative); PF3D7_1358900 (GTP-binding protein, putative); PF3D7_1442200 (GTP-binding protein yiha2); PF3D7_1462300 (GTP-binding protein, putative)
- IF1: PF3D7_1469000 (translation initiation factor IF-1)
- IF2: PF3D7_0516600 (translation initiation factor IF-2 sporozoite surface antigen MB2); PF3D7_0607000 (translation initiation factor IF-2, putative); PF3D7_0827100 (translation initiation factor IF-2, putative); PF3D7_1312400 (translation initiation factor IF-2, putative)
- IF3: PF3D7_0825200 (translation initiation factor IF-3)
- Methionyl aminopeptidase (EC 3.4.11.18): PF3D7_0804400 (methionine aminopeptidase 1c, putative)
- Met-tRNA formyltransferase (EC 2.1.2.9): PF3D7_1313200 (methionyl-tRNA formyltransferase, putative)
- Met-tRNA ligase (EC 6.1.1.10): PF3D7_1005000 (methionine--tRNA ligase, putative)
- mitochondrial acidic protein MAM33: PF3D7_1434800 (mitochondrial acidic protein MAM33, putative)
- peptide chain release factor 1 (EC 3.1.1.29): PF3D7_1428600
- RAP01: PF3D7_0105200
- RAP21: PF3D7_1470600
- release factor (EC 3.1.1.29): PF3D7_0704900 (peptide chain release factor 2)
- Release factor (EC 3.1.1.29): PF3D7_1117600 (peptidyl-tRNA hydrolase ICT1, putative)
- Ribosome recycling factor apicoplast: PF3D7_0208600 (ribosome-recycling factor)
- Ribosome recycling factor mitochondrial: PF3D7_0420400 (ribosome-recycling factor)
- Ribosome silencing factor RsfS: PF3D7_1020500 (ribosomal silencing factor rsfs, putative)
- ribosome-binding factor A: PF3D7_1241300 (ribosome-binding factor a, putative)
- rRNA methyltransferase, putative (EC 2.1.1.-): PF3D7_0218300
- translation initiation factor IF-3: PF3D7_1034600 (translation initiation factor IF-3, putative)
- tRNAMET: PF3D7_1339100 (tRNA Methionine)
